Curated chemical-gene interactions, Comparative Toxicogenomics Database
Organism: Homo sapiens

The compound results in increased expression of mRNA:
- CYP1A1, CYP1A2 (PMID 31830554)

The compound results in increased expression of protein:
- AHR (PMID 31830554)

Interactions in context:
- AHR protein affects the reaction [the compound results in increased expression of CYP1A1 mRNA] (PMID 31830554)
- AHR protein affects the reaction [the compound results in increased expression of CYP1A2 mRNA] (PMID 31830554)

Effects on cell and tissue processes:
- the compound analog results in decreased cellular metabolic process, in HCT116 Cells (PMID 31830554)
- the compound analog results in decreased cellular metabolic process, in HeLa Cells (PMID 31830554)
- the compound analog results in decreased cellular metabolic process, in Lung, Cell Line, Tumor (PMID 31830554)
- the compound analog results in decreased cellular metabolic process, in Neurons, Cell Line, Tumor (PMID 31830554)
- the compound analog results in decreased cellular metabolic process, in MCF-7 Cells (PMID 31830554)
- the compound analog results in decreased cellular metabolic process, in Skin, Cell Line, Tumor (PMID 31830554)
- the compound affects reactive oxygen species biosynthetic process, in Hep G2 Cells (PMID 31830554)
- [the compound affects reactive oxygen species biosynthetic process] which results in increased abundance of Reactive Oxygen Species, in Hep G2 Cells (PMID 31830554)

Compound: corannulene (MeSH C434863)
